A lipid-related gene of Macaca mulatta (LIPID MAPS Proteome Database).

Summary: carnitine carrier protein, component of the mitochondrial inner membrane; trasfers fatty acylcarnitines into mitochondria; critical for fatty acid oxidation [RGD, Feb 2006]
Reactome pathways: Fatty acid, triacylglycerol, and ketone body metabolism; Import of palmitoyl-CoA into the mitochondrial matrix; Metabolism; Metabolism of lipids and lipoproteins
GO process: transport (IEA)
GO component: integral component of membrane (IEA); mitochondrial inner membrane (IEA)
Domains: Mitochondrial carrier domain; Mitochondrial substrate/solute carrier

This is Slc25a20, solute carrier family 25 (carnitine/acylcarnitine translocase), member 20 (Macaca mulatta).